Organism: Aspergillus fumigatus Af293
Core enzymes: TC (SHC/OSC)

Genes, in cluster order
- helA (AFUA_4G14770; XP_751356.1): oxidosqualene cyclase HelA. EC 5.4.99.7
- helB1 (AFUA_4G14780; XP_751355.1): cytochrome P450 monooxygenase HelB1. EC 1.14.-.-
- helB2 (AFUA_4G14790; XP_751354.1): cytochrome P450 monooxygenase HelB2. EC 1.14.-.-
- helC (AFUA_4G14800; XP_751353.1): short-chain dehydrogenase/reductase HelC. EC 1.1.1.-
- helB3 (AFUA_4G14810; XP_751352.2): cytochrome P450 monooxygenase HelB3. EC 1.14.-.-
- helD1 (AFUA_4G14820; XP_751351.1): acyltransferase HelD1
- helB4 (AFUA_4G14830; XP_751350.1): cytochrome P450 monooxygenase HelB4. EC 1.14.-.-
- helD2 (AFUA_4G14840; XP_751349.1): acyltransferase HelD2
- helE (AFUA_4G14850; XP_751348.1): 3-ketosteroid-1-dehydrogenase HelE. EC 1.3.99.1

References: PMID 29158519, doi:10.1038/s41467-017-01813-9

The cluster makes helvolic acid (FunBGCs FBGC00467).